Mycotoxin biosynthesis in Strobilurus tenacellus

Class: Mycotoxin biosynthesis

Member: Strobilurin A biosynthesis cluster protein l1, gene stl1, UniProt A0A3B1EFP7
  Location: Membrane; Single-pass membrane protein
  Function: Part of the gene cluster that mediates the biosynthesis of strobilurin A, an antifungal polyketide that contains a key beta-methoxyacrylate toxophore that targets the complex III of the mitochondrial electron transport chain (PubMed:30258052). Strobilurin biosynthesis begins with construction of benzoyl CoA by step-wise elimination of ammonia from phenylalanine by the phenylalanine ammonia-lyase str11, oxygenation by str8 and retro-Claisen reaction to form benzoic acid, which is activated to its CoA thiolester benzoyl CoA by the dedicated CoA ligase str10 (PubMed:30258052). Benzoyl CoA forms the starter unit for the highly reducing polyketide synthase stpks1 that produces the polyketide prestrobilutin A (PubMed:30258052). The FAD-dependent oxygenase str9 then catalyzes the key oxidative rearrangement responsible for the creation of the beta-methoxyacrylate toxophore (PubMed:30258052). Str9 performs epoxidation of the 2,3 olefin of prestrobilutin A, followed by Meinwald rearrangement to furnish the aldehyde intermediate (Probable). Rapid enolization of the aldehyde intermediate would give the beta-methoxyacrylate skeleton and methylations catalyzed by str2 and str3 complete the synthesis and lead to the production of strobilurin A (Probable). The short-chain dehydrogenase stl2 and the dehydrogenase str4 play a role in the shunt pathway leading to the production of bolineol (PubMed:30258052). The cluster encodes no obvious halogenase gene that could be involved in production of strobilurin B, nor any obvious dimethylallyl-transferase that could be involved in the production of strobilurin G (Probable). It is possible that unknown proteins encoded in, or near, the cluster (such as str1 or stl1) may form new classes of halogenases or dimethylally-transferases, or that the responsible genes are located elsewhere on the genome (Probable). Similarly, proteins encoded by str5/str6 hydrolases appear to have no chemical role in the biosynthesis of strobilurin A (Probable). Finally, no obvious self-resistance gene is found within the cluster (Probable).
  Evidence for the pathway: curator inference (PMID:30258052)
Member: Highly reducing polyketide synthase stpks1, gene stpks1, UniProt A0A384XH94, EC 2.3.1.-
  Function: Highly reducing polyketide synthase; part of the gene cluster that mediates the biosynthesis of strobilurin A, an antifungal polyketide that contains a key beta-methoxyacrylate toxophore that targets the complex III of the mitochondrial electron transport chain (PubMed:30258052). Strobilurin biosynthesis begins with construction of benzoyl CoA by step-wise elimination of ammonia from phenylalanine by the phenylalanine ammonia-lyase str11, oxygenation by str8 and retro-Claisen reaction to form benzoic acid, which is activated to its CoA thiolester benzoyl CoA by the dedicated CoA ligase str10 (PubMed:30258052). Benzoyl CoA forms the starter unit for the highly reducing polyketide synthase stpks1 that produces the polyketide prestrobilutin A (PubMed:30258052). The FAD-dependent oxygenase str9 then catalyzes the key oxidative rearrangement responsible for the creation of the beta-methoxyacrylate toxophore (PubMed:30258052). Str9 performs epoxidation of the 2,3 olefin of prestrobilutin A, followed by Meinwald rearrangement to furnish the aldehyde intermediate (Probable). Rapid enolization of the aldehyde intermediate would give the beta-methoxyacrylate skeleton and methylations catalyzed by str2 and str3 complete the synthesis and lead to the production of strobilurin A (Probable). The short-chain dehydrogenase stl2 and the dehydrogenase str4 play a role in the shunt pathway leading to the production of bolineol (PubMed:30258052). The cluster encodes no obvious halogenase gene that could be involved in production of strobilurin B, nor any obvious dimethylallyl-transferase that could be involved in the production of strobilurin G (Probable). It is possible that unknown proteins encoded in, or near, the cluster (such as str1 or stl1) may form new classes of halogenases or dimethylally-transferases, or that the responsible genes are located elsewhere on the genome (Probable). Similarly, proteins encoded by str5/str6 hydrolases appear to have no chemical role in the biosynthesis of strobilurin A (Probable). Finally, no obvious self-resistance gene is found within the cluster (Probable).
  Evidence for the pathway: experimental (PMID:30258052)
Member: Strobilurin A biosynthesis cluster protein r1, gene str1, UniProt A0A384XG60
  Location: Membrane; Multi-pass membrane protein
  Function: Part of the gene cluster that mediates the biosynthesis of strobilurin A, an antifungal polyketide that contains a key beta-methoxyacrylate toxophore that targets the complex III of the mitochondrial electron transport chain (PubMed:30258052). Strobilurin biosynthesis begins with construction of benzoyl CoA by step-wise elimination of ammonia from phenylalanine by the phenylalanine ammonia-lyase str11, oxygenation by str8 and retro-Claisen reaction to form benzoic acid, which is activated to its CoA thiolester benzoyl CoA by the dedicated CoA ligase str10 (PubMed:30258052). Benzoyl CoA forms the starter unit for the highly reducing polyketide synthase stpks1 that produces the polyketide prestrobilutin A (PubMed:30258052). The FAD-dependent oxygenase str9 then catalyzes the key oxidative rearrangement responsible for the creation of the beta-methoxyacrylate toxophore (PubMed:30258052). Str9 performs epoxidation of the 2,3 olefin of prestrobilutin A, followed by Meinwald rearrangement to furnish the aldehyde intermediate (Probable). Rapid enolization of the aldehyde intermediate would give the beta-methoxyacrylate skeleton and methylations catalyzed by str2 and str3 complete the synthesis and lead to the production of strobilurin A (Probable). The short-chain dehydrogenase stl2 and the dehydrogenase str4 play a role in the shunt pathway leading to the production of bolineol (PubMed:30258052). The cluster encodes no obvious halogenase gene that could be involved in production of strobilurin B, nor any obvious dimethylallyl-transferase that could be involved in the production of strobilurin G (Probable). It is possible that unknown proteins encoded in, or near, the cluster (such as str1 or stl1) may form new classes of halogenases or dimethylally-transferases, or that the responsible genes are located elsewhere on the genome (Probable). Similarly, proteins encoded by str5/str6 hydrolases appear to have no chemical role in the biosynthesis of strobilurin A (Probable). Finally, no obvious self-resistance gene is found within the cluster (Probable).
  Evidence for the pathway: curator inference (PMID:30258052)
Member: Phenylalanine ammonia-lyase str11, gene str11, UniProt A0A384XHA3, EC 4.3.1.24
  L-phenylalanine = (E)-cinnamate + NH4(+) [RHEA:21384]
  Evidence for the pathway: experimental (PMID:30258052)
Member: Methyltransferase str2, gene str2, UniProt A0A384XC21, EC 2.1.1.-
  Function: Methyltransferase; part of the gene cluster that mediates the biosynthesis of strobilurin A, an antifungal polyketide that contains a key beta-methoxyacrylate toxophore that targets the complex III of the mitochondrial electron transport chain (PubMed:30258052). Strobilurin biosynthesis begins with construction of benzoyl CoA by step-wise elimination of ammonia from phenylalanine by the phenylalanine ammonia-lyase str11, oxygenation by str8 and retro-Claisen reaction to form benzoic acid, which is activated to its CoA thiolester benzoyl CoA by the dedicated CoA ligase str10 (PubMed:30258052). Benzoyl CoA forms the starter unit for the highly reducing polyketide synthase stpks1 that produces the polyketide prestrobilutin A (PubMed:30258052). The FAD-dependent oxygenase str9 then catalyzes the key oxidative rearrangement responsible for the creation of the beta-methoxyacrylate toxophore (PubMed:30258052). Str9 performs epoxidation of the 2,3 olefin of prestrobilutin A, followed by Meinwald rearrangement to furnish the aldehyde intermediate (Probable). Rapid enolization of the aldehyde intermediate would give the beta-methoxyacrylate skeleton and methylations catalyzed by str2 and str3 complete the synthesis and lead to the production of strobilurin A (Probable). The short-chain dehydrogenase stl2 and the dehydrogenase str4 play a role in the shunt pathway leading to the production of bolineol (PubMed:30258052). The cluster encodes no obvious halogenase gene that could be involved in production of strobilurin B, nor any obvious dimethylallyl-transferase that could be involved in the production of strobilurin G (Probable). It is possible that unknown proteins encoded in, or near, the cluster (such as str1 or stl1) may form new classes of halogenases or dimethylally-transferases, or that the responsible genes are located elsewhere on the genome (Probable). Similarly, proteins encoded by str5/str6 hydrolases appear to have no chemical role in the biosynthesis of strobilurin A (Probable). Finally, no obvious self-resistance gene is found within the cluster (Probable).
  Evidence for the pathway: curator inference (PMID:30258052)
Member: Methyltransferase str3, gene str3, UniProt A0A3B1EFP8, EC 2.1.1.-
  Function: Methyltransferase; part of the gene cluster that mediates the biosynthesis of strobilurin A, an antifungal polyketide that contains a key beta-methoxyacrylate toxophore that targets the complex III of the mitochondrial electron transport chain (PubMed:30258052). Strobilurin biosynthesis begins with construction of benzoyl CoA by step-wise elimination of ammonia from phenylalanine by the phenylalanine ammonia-lyase str11, oxygenation by str8 and retro-Claisen reaction to form benzoic acid, which is activated to its CoA thiolester benzoyl CoA by the dedicated CoA ligase str10 (PubMed:30258052). Benzoyl CoA forms the starter unit for the highly reducing polyketide synthase stpks1 that produces the polyketide prestrobilutin A (PubMed:30258052). The FAD-dependent oxygenase str9 then catalyzes the key oxidative rearrangement responsible for the creation of the beta-methoxyacrylate toxophore (PubMed:30258052). Str9 performs epoxidation of the 2,3 olefin of prestrobilutin A, followed by Meinwald rearrangement to furnish the aldehyde intermediate (Probable). Rapid enolization of the aldehyde intermediate would give the beta-methoxyacrylate skeleton and methylations catalyzed by str2 and str3 complete the synthesis and lead to the production of strobilurin A (Probable). The short-chain dehydrogenase stl2 and the dehydrogenase str4 play a role in the shunt pathway leading to the production of bolineol (PubMed:30258052). The cluster encodes no obvious halogenase gene that could be involved in production of strobilurin B, nor any obvious dimethylallyl-transferase that could be involved in the production of strobilurin G (Probable). It is possible that unknown proteins encoded in, or near, the cluster (such as str1 or stl1) may form new classes of halogenases or dimethylally-transferases, or that the responsible genes are located elsewhere on the genome (Probable). Similarly, proteins encoded by str5/str6 hydrolases appear to have no chemical role in the biosynthesis of strobilurin A (Probable). Finally, no obvious self-resistance gene is found within the cluster (Probable).
  Evidence for the pathway: curator inference (PMID:30258052)
Member: Dehydrogenase str4, gene str4, UniProt A0A3B1EFP9, EC 1.1.-.-
  Cofactors: FAD
  Function: Dehydrogenase; part of the gene cluster that mediates the biosynthesis of strobilurin A, an antifungal polyketide that contains a key beta-methoxyacrylate toxophore that targets the complex III of the mitochondrial electron transport chain (PubMed:30258052). Strobilurin biosynthesis begins with construction of benzoyl CoA by step-wise elimination of ammonia from phenylalanine by the phenylalanine ammonia-lyase str11, oxygenation by str8 and retro-Claisen reaction to form benzoic acid, which is activated to its CoA thiolester benzoyl CoA by the dedicated CoA ligase str10 (PubMed:30258052). Benzoyl CoA forms the starter unit for the highly reducing polyketide synthase stpks1 that produces the polyketide prestrobilutin A (PubMed:30258052). The FAD-dependent oxygenase str9 then catalyzes the key oxidative rearrangement responsible for the creation of the beta-methoxyacrylate toxophore (PubMed:30258052). Str9 performs epoxidation of the 2,3 olefin of prestrobilutin A, followed by Meinwald rearrangement to furnish the aldehyde intermediate (Probable). Rapid enolization of the aldehyde intermediate would give the beta-methoxyacrylate skeleton and methylations catalyzed by str2 and str3 complete the synthesis and lead to the production of strobilurin A (Probable). The short-chain dehydrogenase stl2 and the dehydrogenase str4 play a role in the shunt pathway leading to the production of bolineol (PubMed:30258052). The cluster encodes no obvious halogenase gene that could be involved in production of strobilurin B, nor any obvious dimethylallyl-transferase that could be involved in the production of strobilurin G (Probable). It is possible that unknown proteins encoded in, or near, the cluster (such as str1 or stl1) may form new classes of halogenases or dimethylally-transferases, or that the responsible genes are located elsewhere on the genome (Probable). Similarly, proteins encoded by str5/str6 hydrolases appear to have no chemical role in the biosynthesis of strobilurin A (Probable). Finally, no obvious self-resistance gene is found within the cluster (Probable).
  Evidence for the pathway: experimental (PMID:30258052)
Member: Beta-lactamase-like protein str5, gene str5, UniProt A0A3B1EFQ0, EC 3.5.-.-
  Location: Membrane; Single-pass membrane protein
  Function: Beta-lactamase-like protein; part of the gene cluster that mediates the biosynthesis of strobilurin A, an antifungal polyketide that contains a key beta-methoxyacrylate toxophore that targets the complex III of the mitochondrial electron transport chain (PubMed:30258052). Strobilurin biosynthesis begins with construction of benzoyl CoA by step-wise elimination of ammonia from phenylalanine by the phenylalanine ammonia-lyase str11, oxygenation by str8 and retro-Claisen reaction to form benzoic acid, which is activated to its CoA thiolester benzoyl CoA by the dedicated CoA ligase str10 (PubMed:30258052). Benzoyl CoA forms the starter unit for the highly reducing polyketide synthase stpks1 that produces the polyketide prestrobilutin A (PubMed:30258052). The FAD-dependent oxygenase str9 then catalyzes the key oxidative rearrangement responsible for the creation of the beta-methoxyacrylate toxophore (PubMed:30258052). Str9 performs epoxidation of the 2,3 olefin of prestrobilutin A, followed by Meinwald rearrangement to furnish the aldehyde intermediate (Probable). Rapid enolization of the aldehyde intermediate would give the beta-methoxyacrylate skeleton and methylations catalyzed by str2 and str3 complete the synthesis and lead to the production of strobilurin A (Probable). The short-chain dehydrogenase stl2 and the dehydrogenase str4 play a role in the shunt pathway leading to the production of bolineol (PubMed:30258052). The cluster encodes no obvious halogenase gene that could be involved in production of strobilurin B, nor any obvious dimethylallyl-transferase that could be involved in the production of strobilurin G (Probable). It is possible that unknown proteins encoded in, or near, the cluster (such as str1 or stl1) may form new classes of halogenases or dimethylally-transferases, or that the responsible genes are located elsewhere on the genome (Probable). Similarly, proteins encoded by str5/str6 hydrolases appear to have no chemical role in the biosynthesis of strobilurin A (Probable). Finally, no obvious self-resistance gene is found within the cluster (Probable).
  Evidence for the pathway: curator inference (PMID:30258052)
Member: Beta-lactamase-like protein str6, gene str6, UniProt A0A384XLH1, EC 3.5.-.-
  Function: Beta-lactamase-like protein; part of the gene cluster that mediates the biosynthesis of strobilurin A, an antifungal polyketide that contains a key beta-methoxyacrylate toxophore that targets the complex III of the mitochondrial electron transport chain (PubMed:30258052). Strobilurin biosynthesis begins with construction of benzoyl CoA by step-wise elimination of ammonia from phenylalanine by the phenylalanine ammonia-lyase str11, oxygenation by str8 and retro-Claisen reaction to form benzoic acid, which is activated to its CoA thiolester benzoyl CoA by the dedicated CoA ligase str10 (PubMed:30258052). Benzoyl CoA forms the starter unit for the highly reducing polyketide synthase stpks1 that produces the polyketide prestrobilutin A (PubMed:30258052). The FAD-dependent oxygenase str9 then catalyzes the key oxidative rearrangement responsible for the creation of the beta-methoxyacrylate toxophore (PubMed:30258052). Str9 performs epoxidation of the 2,3 olefin of prestrobilutin A, followed by Meinwald rearrangement to furnish the aldehyde intermediate (Probable). Rapid enolization of the aldehyde intermediate would give the beta-methoxyacrylate skeleton and methylations catalyzed by str2 and str3 complete the synthesis and lead to the production of strobilurin A (Probable). The short-chain dehydrogenase stl2 and the dehydrogenase str4 play a role in the shunt pathway leading to the production of bolineol (PubMed:30258052). The cluster encodes no obvious halogenase gene that could be involved in production of strobilurin B, nor any obvious dimethylallyl-transferase that could be involved in the production of strobilurin G (Probable). It is possible that unknown proteins encoded in, or near, the cluster (such as str1 or stl1) may form new classes of halogenases or dimethylally-transferases, or that the responsible genes are located elsewhere on the genome (Probable). Similarly, proteins encoded by str5/str6 hydrolases appear to have no chemical role in the biosynthesis of strobilurin A (Probable). Finally, no obvious self-resistance gene is found within the cluster (Probable).
  Evidence for the pathway: curator inference (PMID:30258052)
Member: Aldo-keto reductase str7, gene str7, UniProt A0A3B1EFQ1, EC 1.1.1.-
  Function: Aldo-keto reductase; part of the gene cluster that mediates the biosynthesis of strobilurin A, an antifungal polyketide that contains a key beta-methoxyacrylate toxophore that targets the complex III of the mitochondrial electron transport chain (PubMed:30258052). Strobilurin biosynthesis begins with construction of benzoyl CoA by step-wise elimination of ammonia from phenylalanine by the phenylalanine ammonia-lyase str11, oxygenation by str8 and retro-Claisen reaction to form benzoic acid, which is activated to its CoA thiolester benzoyl CoA by the dedicated CoA ligase str10 (PubMed:30258052). Benzoyl CoA forms the starter unit for the highly reducing polyketide synthase stpks1 that produces the polyketide prestrobilutin A (PubMed:30258052). The FAD-dependent oxygenase str9 then catalyzes the key oxidative rearrangement responsible for the creation of the beta-methoxyacrylate toxophore (PubMed:30258052). Str9 performs epoxidation of the 2,3 olefin of prestrobilutin A, followed by Meinwald rearrangement to furnish the aldehyde intermediate (Probable). Rapid enolization of the aldehyde intermediate would give the beta-methoxyacrylate skeleton and methylations catalyzed by str2 and str3 complete the synthesis and lead to the production of strobilurin A (Probable). The short-chain dehydrogenase stl2 and the dehydrogenase str4 play a role in the shunt pathway leading to the production of bolineol (PubMed:30258052). The cluster encodes no obvious halogenase gene that could be involved in production of strobilurin B, nor any obvious dimethylallyl-transferase that could be involved in the production of strobilurin G (Probable). It is possible that unknown proteins encoded in, or near, the cluster (such as str1 or stl1) may form new classes of halogenases or dimethylally-transferases, or that the responsible genes are located elsewhere on the genome (Probable). Similarly, proteins encoded by str5/str6 hydrolases appear to have no chemical role in the biosynthesis of strobilurin A (Probable). Finally, no obvious self-resistance gene is found within the cluster (Probable).
  Evidence for the pathway: curator inference (PMID:30258052)
Member: Dioxygenase str8, gene str8, UniProt A0A384XR80, EC 1.14.-.-
  Cofactors: Fe(2+)
  Function: Dioxygenase; part of the gene cluster that mediates the biosynthesis of strobilurin A, an antifungal polyketide that contains a key beta-methoxyacrylate toxophore that targets the complex III of the mitochondrial electron transport chain (PubMed:30258052). Strobilurin biosynthesis begins with construction of benzoyl CoA by step-wise elimination of ammonia from phenylalanine by the phenylalanine ammonia-lyase str11, oxygenation by str8 and retro-Claisen reaction to form benzoic acid, which is activated to its CoA thiolester benzoyl CoA by the dedicated CoA ligase str10 (PubMed:30258052). Benzoyl CoA forms the starter unit for the highly reducing polyketide synthase stpks1 that produces the polyketide prestrobilutin A (PubMed:30258052). The FAD-dependent oxygenase str9 then catalyzes the key oxidative rearrangement responsible for the creation of the beta-methoxyacrylate toxophore (PubMed:30258052). Str9 performs epoxidation of the 2,3 olefin of prestrobilutin A, followed by Meinwald rearrangement to furnish the aldehyde intermediate (Probable). Rapid enolization of the aldehyde intermediate would give the beta-methoxyacrylate skeleton and methylations catalyzed by str2 and str3 complete the synthesis and lead to the production of strobilurin A (Probable). The short-chain dehydrogenase stl2 and the dehydrogenase str4 play a role in the shunt pathway leading to the production of bolineol (PubMed:30258052). The cluster encodes no obvious halogenase gene that could be involved in production of strobilurin B, nor any obvious dimethylallyl-transferase that could be involved in the production of strobilurin G (Probable). It is possible that unknown proteins encoded in, or near, the cluster (such as str1 or stl1) may form new classes of halogenases or dimethylally-transferases, or that the responsible genes are located elsewhere on the genome (Probable). Similarly, proteins encoded by str5/str6 hydrolases appear to have no chemical role in the biosynthesis of strobilurin A (Probable). Finally, no obvious self-resistance gene is found within the cluster (Probable).
  Evidence for the pathway: experimental (PMID:30258052)
Member: FAD-dependent monooxygenase str9, gene str9, UniProt A0A3B1EFQ2, EC 1.-.-.-
  Function: FAD-dependent monooxygenase; part of the gene cluster that mediates the biosynthesis of strobilurin A, an antifungal polyketide that contains a key beta-methoxyacrylate toxophore that targets the complex III of the mitochondrial electron transport chain (PubMed:30258052). Strobilurin biosynthesis begins with construction of benzoyl CoA by step-wise elimination of ammonia from phenylalanine by the phenylalanine ammonia-lyase str11, oxygenation by str8 and retro-Claisen reaction to form benzoic acid, which is activated to its CoA thiolester benzoyl CoA by the dedicated CoA ligase str10 (PubMed:30258052). Benzoyl CoA forms the starter unit for the highly reducing polyketide synthase stpks1 that produces the polyketide prestrobilutin A (PubMed:30258052). The FAD-dependent oxygenase str9 then catalyzes the key oxidative rearrangement responsible for the creation of the beta-methoxyacrylate toxophore (PubMed:30258052). Str9 performs epoxidation of the 2,3 olefin of prestrobilutin A, followed by Meinwald rearrangement to furnish the aldehyde intermediate (Probable). Rapid enolization of the aldehyde intermediate would give the beta-methoxyacrylate skeleton and methylations catalyzed by str2 and str3 complete the synthesis and lead to the production of strobilurin A (Probable). The short-chain dehydrogenase stl2 and the dehydrogenase str4 play a role in the shunt pathway leading to the production of bolineol (PubMed:30258052). The cluster encodes no obvious halogenase gene that could be involved in production of strobilurin B, nor any obvious dimethylallyl-transferase that could be involved in the production of strobilurin G (Probable). It is possible that unknown proteins encoded in, or near, the cluster (such as str1 or stl1) may form new classes of halogenases or dimethylally-transferases, or that the responsible genes are located elsewhere on the genome (Probable). Similarly, proteins encoded by str5/str6 hydrolases appear to have no chemical role in the biosynthesis of strobilurin A (Probable). Finally, no obvious self-resistance gene is found within the cluster (Probable).
  Evidence for the pathway: experimental (PMID:30258052)
